Enzyme: palmitoyl[protein] hydrolase
EC 3.1.2.22
Class: Hydrolases > Acting on ester bonds > Thioester hydrolases
Systematic name: palmitoyl[protein] hydrolase
Also called: palmitoyl-protein thioesterase; palmitoyl-(protein) hydrolase

## Reaction
- palmitoyl[protein] + H2O = palmitate + protein

## Reactions in KEGG
- Palmitoyl-CoA + H2O <=> CoA + Hexadecanoic acid (R01274)
- Hexadecanoic acid + Protein <=> Palmitoyl-protein + H2O (R01705)
- S-Palmitoylprotein + H2O <=> Hexadecanoic acid + [Protein]-L-cysteine (R08602)

## Substrates
- palmitoyl[protein]; H2O

## Products
- palmitate; protein

## Pathways
- Fatty acid elongation (map00062)
- Metabolic pathways (map01100)

## Comment
- Specific for long-chain thioesters of fatty acids. Hydrolyses fatty acids from S-acylated cysteine residues in proteins, palmitoyl cysteine and palmitoyl-CoA.

## Orthologs
- palmitoyl[protein] hydrolase (LYPLAL1, K28840): human LYPLAL1
- abhydrolase domain-containing protein 17 (ABHD17, K01076): human ABHD17B, ABHD17C, ABHD17A; Arabidopsis AT1G13610, AT1G32190, AT1G66900, AT2G24320, AT3G01690, AT3G30380, AT4G24760, AT4G31020, AT5G14390, AT5G38220
- palmitoyl-protein thioesterase (PPT, K01074): human PPT1, PPT2; Arabidopsis AT3G60340, AT4G17470, AT4G17480, AT4G17483, AT5G47330, AT5G47340, AT5G47350

## History
- EC 3.1.2.22 created 1999

## References
- Camp LA and Hofmann SL. Assay and isolation of palmitoyl-protein thioesterase from bovine brain using palmitoylated H-Ras as substrate. Methods Enzymol 250:336-47 (1995) PMID:7651163
- Schriner JE et al. cDNA and genomic cloning of human palmitoyl-protein thioesterase (PPT), the enzyme defective in infantile neuronal ceroid lipofuscinosis. Genomics 34:317-22 (1996) PMID:8786130
- Verkruyse LA and Hofmann SL. Lysosomal targeting of palmitoyl-protein thioesterase. J Biol Chem 271:15831-6 (1996) PMID:8663305
